Tsc22d1 (MGI:MGI:109127)
GO-CAM causal activity model. Organism: Mus musculus.

Annotated activities:
- Tsc22d1 acts causally upstream of or within positive regulation of cell population proliferation [PMID 19745830]
- Tsc22d1 acts causally upstream of or within negative regulation of apoptotic process [PMID 19745830]
- Tsc22d1 acts causally upstream of or within positive regulation of apoptotic process [PMID 19745830]
Other statements:
- Tsc22d1 (located in cytoplasm (part of mammary gland)) [PMID 19745830]
- Tsc22d1 (located in nucleus (part of mammary gland)) [PMID 19745830]